Exchange and demand reactions in Buchnera aphidicola
Subsystem of MacDonald2011_GeneticMetabolicDeterminants_BuchnereAphidicola (BioModels MODEL1012300000), a genome-scale metabolic model of Buchnera aphidicola. It holds 53 reactions.

Boundary reactions, _c_, leaves the system: cys-L; his-L; gly; for; met-L; fum; val-L; ile-L; cmp; rhcys; arg-L; thr-L; phe-L; leu-L; akg; 5mtr; lys-L; ac; amob; trp-L; Biomass.
Boundary reactions, _c_, both ways: succ; nh4; co2; h2o; ade; apoACP; glyc; dhpt.
Boundary reactions, _c_, enters the system: asp-L; alaala; pan4p; uppg3; glu-L; fe2; ala-B; pg_EC; so4; pheme; ser-L; ptrc; 2obut; nac; 8aonn; o2; thmmp; gln-L; ala-L; hcys-L; gsn.
Boundary reactions, _p_, enters the system: mnl; glc-D.
Boundary reactions, _p_, both ways: pi.